MNXR117776: RXN-12865.c

Reaction: H(+) (MNXM1) + NADPH (MNXM738702) + selenodiglutathione (MNXM740172) = glutathione (MNXM490899) + NADP(+) (MNXM5) + glutathioselenol (MNXM7395)
Mass and charge balanced.
EC numbers: 1.8.1

The same reaction in each source database:
- MetaCyc RXN-12865: glutathioselenol + glutathione + NADP+ <= selenodiglutathione + NADPH + H+
- Rhea 34927: selenodiglutathione + NADPH + H(+) = glutathioselenol + glutathione + NADP(+)
- ModelSEED rxn23213 (RXN-12865.c): NADPH + H+ + Selenodiglutathione = NADP + GSH + Glutathioselenol
